Caption: (a) Outline of the betalain biosynthetic pathway with the key enzymes CYP76AD1 and 4,5-dioxygenase (DODA) marked in red. CYP76AD1 catalyses the conversion of l-3,4-dihydroxyphenylalanine (l-DOPA) into cyclo-DOPA, whereas DODA catalyzes the conversion of l-DOPA to betalamic acid. Betalamic acid spontaneously cyclizes with cyclo-DOPA to give red-pigmented betanidins, whereas betalamic acid can conjugate with amino and amine groups to generate yellow betaxanthins. (b) Variegated forms of Mirabilis jalapa, with yellow forms in which betaxanthins are the dominant pigment and pink forms in which betacyanins are dominant.
Paper: Lineage-specific gene radiations underlie the evolution of novel betalain pigmentation in Caryophyllales. Samuel F Brockington, et al. New Phytol. 2015 Sep;207(4):1170-1180. PMC4557044, F2
Pathway figure: Outline of the betalain biosynthetic pathway with the key enzymes CYP76AD1 and 4,5-dioxygenase (DODA) marked in red
